(GlcNAc)1 (Man)2
KEGG glycan G01058

Properties:
Mass: 545.5
Composition: (GlcNAc)1 (Man)2

Cross-references:
CCSD
:
16262
19304
19990
21505
24668
31251
34679
38121
GlyTouCan:
G47338FR
JCGGDB:
JCGG-STR008482
